Glycan: (Fruf)1 (Gal)2
KEGG glycan G08267

## Properties
Mass: 504.4
Composition: (Fruf)1 (Gal)2

## Cross-references
CCSD:
GlyTouCan: G84886DK
JCGGDB: JCGG-STR013863
